Reaction: 1,2-Diacyl-sn-glycerol(14:0/18:0) (MNXM1091502) + H2O (WATER) = 1-acylglycerol (14:0) (MNXM1093332) + octadecanoate (MNXM236)
Not balanced or not checked.

The same reaction in each source database:
- BiGG: H+ + Octadecanoate (n-C18:0) + 1-acylglycerol (14:0) = H2O H2O + 1,2-Diacyl-sn-glycerol(14:0/18:0)

Names: Diacylglycerol acylhydrolase (14:0/18:0)

Source identifiers: BiGG DAGAH_MYRS_STC_c
MetaNetX MNXR155531
